Proposed role of PGC-1A in ischemic condition
Roles of Oxidative Stress, Apoptosis, PGC-1α and Mitochondrial Biogenesis in Cerebral Ischemia. Shang-Der Chen, et al. Int J Mol Sci. 2011;12(10):7199-7215. PMC3211033, F2

Proposed role of PGC-1α in ischemic condition. ROS overproduction may stimulate the activation of PGC-1α signaling pathway, further triggering upregulation of mitochondrial proteins, including UCP2 and SOD2, in ischemic neurons. PGC-1α also regulates NRF-1, NRF-2 and Tfam expression as well as mitochondrial biogenesis that may have protective effects in ischemic condition. PGC-1α = peroxisome proliferative activated receptor-γ co-activator 1α; UCP2 = uncoupling protein 2; SOD2 = superoxide dismutase 2; NRFs = Nuclear respiratory factors; Tfam = Mitochondrial transcription factor A; ↑ and ↘ denote increase and decrease, respectively.

Candidate Homo sapiens genes, from OCR of the figure and alias matching: TFAM, PPARGC1A
